Organism: Cupriavidus metallidurans (strain ATCC 43123 / DSM 2839 / NBRC 102507 / CH34) (Ralstonia metallidurans)

Sub-pathway: (S)-dihydroorotate from bicarbonate
Step 2 of 3: Aspartate carbamoyltransferase catalytic subunit, gene pyrB (Rmet_2740), UniProt Q1LJR3, EC 2.1.3.2
  carbamoyl phosphate + L-aspartate = N-carbamoyl-L-aspartate + phosphate + H(+) [RHEA:20013]
  Evidence for the pathway: by sequence model
Step 3 of 3: Dihydroorotase, gene pyrC (Rmet_0406), UniProt Q1LRD4, EC 3.5.2.3
  (S)-dihydroorotate + H2O = N-carbamoyl-L-aspartate + H(+) [RHEA:24296]
  Cofactors: Zn(2+)
  Evidence for the pathway: by sequence model

Sub-pathway: orotate from (S)-dihydroorotate (quinone route)
Step 1 of 1: Dihydroorotate dehydrogenase (quinone), gene pyrD (Rmet_1213), UniProt Q1LP27, EC 1.3.5.2
  (S)-dihydroorotate + a quinone = orotate + a quinol [RHEA:30187]
  Cofactors: FMN
  Location: Cell membrane; Peripheral membrane protein
  Evidence for the pathway: by sequence model

Sub-pathway: UMP from orotate
Step 1 of 2: Orotate phosphoribosyltransferase, gene pyrE (Rmet_0150), UniProt Q1LS40, EC 2.4.2.10
  orotidine 5'-phosphate + diphosphate = orotate + 5-phospho-alpha-D-ribose 1-diphosphate [RHEA:10380]
  Cofactors: Mg(2+)
  Evidence for the pathway: by sequence model
Step 2 of 2: Orotidine 5'-phosphate decarboxylase, gene pyrF (Rmet_3050), UniProt Q1LIV4, EC 4.1.1.23
  orotidine 5'-phosphate + H(+) = UMP + CO2 [RHEA:11596]
  Evidence for the pathway: by sequence model

Pathway: UMP biosynthesis via de novo pathway (pyrimidine metabolism) in Cupriavidus metallidurans (strain ATCC 43123 / DSM 2839 / NBRC 102507 / CH34) (Ralstonia metallidurans).
